emodin-8-O-beta-D-glucoside
Rattus norvegicus, Comparative Toxicogenomics Database, MeSH C526172

Interactions in context:
- emodin-8-O-beta-D-glucoside inhibits the reaction [ITGA6 protein results in increased expression of EDN1 protein] (PMID 36731809)
- emodin-8-O-beta-D-glucoside inhibits the reaction [ITGA6 protein results in increased abundance of Thromboxane A2] (PMID 36731809)
- emodin-8-O-beta-D-glucoside inhibits the reaction [MDK protein results in increased phosphorylation of SRC protein] (PMID 36731809)
